Sorbs1 (MGI:MGI:700014)
GO-CAM causal activity model. Organism: Mus musculus.

Annotated activities:
- Sorbs1 acts causally upstream of or within regulation of skeletal muscle acetylcholine-gated channel clustering [genetic interaction: PMID 26527617]
- Sorbs1 acts causally upstream of or within acetylcholine receptor signaling pathway [genetic interaction: PMID 26527617]
- Sorbs1 has protein binding; input Crkl [physical interaction: PMID 26527617]
- Sorbs1 has protein kinase binding [direct assay: PMID 9461600]
Other statements:
- Sorbs1 (located in stress fiber) [direct assay: PMID 9461600]
- Sorbs1 (located in synapse) [direct assay: PMID 26527617]